RHEA:71247: beta-alanine(out) + chloride(out) + 2 Na(+)(out) = beta-alanine(in) + chloride(in) + 2 Na(+)(in)

Left side:
- beta-alanine [β-alanine zwitterion] (outside): CHEBI:57966; formula C3H7NO2, charge 0; SMILES [NH3+]CCC(=O)[O-]
- chloride (outside): CHEBI:17996; formula Cl, charge -1; SMILES [Cl-]
- 2 x Na(+) [sodium(1+)] (outside): CHEBI:29101; formula Na, charge 1; SMILES [Na+]
Right side:
- beta-alanine [β-alanine zwitterion] (inside): CHEBI:57966; formula C3H7NO2, charge 0; SMILES [NH3+]CCC(=O)[O-]
- chloride (inside): CHEBI:17996; formula Cl, charge -1; SMILES [Cl-]
- 2 x Na(+) [sodium(1+)] (inside): CHEBI:29101; formula Na, charge 1; SMILES [Na+]
Reaction SMILES (left to right): [NH3+]CCC(=O)[O-].[Cl-].[Na+].[Na+]>>[NH3+]CCC(=O)[O-].[Cl-].[Na+].[Na+]
Status: approved, transport across a membrane, chemically balanced.

Enzymes curated in Swiss-Prot (14 proteins, 6 organisms):
- Homo sapiens (Human): SLC6A6, Sodium- and chloride-dependent taurine transporter (P31641; experimental; PMID:39837997, PMID:40108165, PMID:41269860, PMID:8010975); SLC6A11, Sodium- and chloride-dependent GABA transporter 3 (P48066; physiological direction left-to-right; by similarity); SLC6A13, Sodium- and chloride-dependent GABA transporter 2 (Q9NSD5; physiological direction left-to-right; experimental; PMID:17502375); SLC6A14, Sodium- and chloride-dependent neutral and basic amino acid transporter B(0+) (Q9UN76; experimental; PMID:18599538)
- Mus musculus (Mouse): Slc6a6, Sodium- and chloride-dependent taurine transporter (O35316; experimental; PMID:1465453, PMID:9375654); Slc6a13, Sodium- and chloride-dependent GABA transporter 2 (P31649; physiological direction left-to-right; experimental; PMID:8420981); Slc6a11, Sodium- and chloride-dependent GABA transporter 3 (P31650; physiological direction left-to-right; experimental; PMID:8420981)
- Bos taurus (Bovine): SLC6A13, Sodium- and chloride-dependent GABA transporter 2 (A5PJX7; physiological direction left-to-right; by similarity); SLC6A6, Sodium- and chloride-dependent taurine transporter (Q9MZ34; by similarity)
- Canis lupus familiaris (Dog) (Canis familiaris): SLC6A6, Sodium- and chloride-dependent taurine transporter (Q00589; by similarity)
- Macaca fascicularis (Crab-eating macaque) (Cynomolgus monkey): SLC6A13, Sodium- and chloride-dependent GABA transporter 2 (Q2PG55; physiological direction left-to-right; by similarity)
- Rattus norvegicus (Rat): Slc6a6, Sodium- and chloride-dependent taurine transporter (P31643; by similarity); Slc6a13, Sodium- and chloride-dependent GABA transporter 2 (P31646; physiological direction left-to-right; by similarity); Slc6a11, Sodium- and chloride-dependent GABA transporter 3 (P31647; physiological direction left-to-right; by similarity)

Literature: PMID:8010975, PMID:1465453
